Receptor: Npffr2
Organism: Mus musculus
Protein name: Neuropeptide FF receptor 2

Ligands in cell-cell communication lists:
Npff (Pro-FMRFamide-related neuropeptide FF): listed by Baccin 2020, Cain 2020, CellChatDB v2, CellTalkDB, ConnectomeDB2025, LIANA mouse consensus, NicheNet v1, OmniPath ligrecextra, Skelly 2018, Yuzwa 2016; NPFF signalling; secreted signaling; KEGG: mmu04080; inferred from the human pair; stimulation; secreted ligand; curators' verdict: not expressed; PMID 22709252, 10851242, 11024015, 11481330, 12609745, 11325787, 12421602
Npvf (Pro-FMRFamide-related neuropeptide VF): listed by Baccin 2020, Cain 2020, CellChatDB v2, CellTalkDB, ConnectomeDB2025, LIANA mouse consensus, NicheNet v1, OmniPath ligrecextra, Skelly 2018; NPVF signalling; secreted signaling; inferred from the human pair; stimulation; secreted ligand; curators' verdict: not expressed; PMID 29106375, 21945715, 11481330, 12242085, 12421602
Hcrt (Hypocretin neuropeptide precursor): listed by Baccin 2020, Cain 2020, ConnectomeDB2025, LIANA mouse consensus, NicheNet v1, OmniPath ligrecextra, Skelly 2018, Yuzwa 2016; inferred from the human pair; predicted; other ligand; curators' verdict: not expressed; PMID 12609745
Npy (Pro-neuropeptide Y): listed by Baccin 2020, Cain 2020, ConnectomeDB2025, LIANA mouse consensus, NicheNet v1, OmniPath ligrecextra, Skelly 2018; inferred from the human pair; predicted; secreted ligand; curators' verdict: not expressed; PMID 11325787, 12609745
Kiss1 (Metastasis-suppressor KiSS-1): listed by ConnectomeDB2025, NicheNet v1; inferred from the human pair; predicted; PMID 24900254
Qrfp (Orexigenic neuropeptide QRFP): listed by ConnectomeDB2025, NicheNet v1; inferred from the human pair; predicted; PMID 23911743
Agt (Angiotensinogen): listed by NicheNet v1; predicted
Anxa1 (Annexin A1): listed by NicheNet v1; predicted
App (Amyloid-beta precursor protein): listed by NicheNet v1; predicted
Avp (Vasopressin-neurophysin 2-copeptin): listed by NicheNet v1; predicted
Cck (Cholecystokinin): listed by NicheNet v1; predicted
Edn1 (Endothelin-1): listed by NicheNet v1; predicted
Edn2 (Endothelin-2): listed by NicheNet v1; predicted
Edn3 (Endothelin-3): listed by NicheNet v1; predicted
F2 (Prothrombin): listed by NicheNet v1; predicted
Gast (Gastrin): listed by NicheNet v1; predicted
Gcg (Pro-glucagon): listed by NicheNet v1; predicted
Ghrl (Appetite-regulating hormone): listed by NicheNet v1; predicted
Gnrh1 (Progonadoliberin-1): listed by NicheNet v1; predicted
Grp (Gastrin-releasing peptide): listed by NicheNet v1; predicted
Kng1 (Kininogen-1): listed by NicheNet v1; predicted
Nmb (Neuromedin-B): listed by NicheNet v1; predicted
Nms (Neuromedin-S): listed by NicheNet v1; predicted
Nmu (Neuromedin-U): listed by NicheNet v1; predicted
Nps (Neuropeptide S): listed by NicheNet v1; predicted
Nts (Neurotensin/neuromedin N): listed by NicheNet v1; predicted
Oxt (Oxytocin-neurophysin 1): listed by NicheNet v1; predicted
Pmch (Pro-MCH): listed by NicheNet v1; predicted
Ppy (Pancreatic polypeptide prohormone): listed by NicheNet v1
Prlh: listed by ConnectomeDB2025; inferred from the human pair; PMID 23911743
Prok1 (Prokineticin-1): listed by NicheNet v1; predicted
Prok2 (Prokineticin-2): listed by NicheNet v1; predicted
Saa1 (Serum amyloid A-1 protein): listed by NicheNet v1; predicted
Tac1 (Protachykinin-1): listed by NicheNet v1; predicted
Tac2: listed by NicheNet v1; predicted
Trh (Pro-thyrotropin-releasing hormone): listed by NicheNet v1; predicted
Uts2 (Urotensin-2): listed by NicheNet v1; predicted
Uts2b (Urotensin-2B): listed by NicheNet v1; predicted
Xcl1 (Lymphotactin): listed by NicheNet v1; predicted